PNPT1: pathway-derived functional interactions
Reactome functional interaction network. Organism: Homo sapiens.

- PNPT1 is acted on by [expression control] STAT1.
- PNPT1 is functionally linked, without direction, to [same complex] SUPV3L1.
- PNPT1 is inhibited by (-) [inhibition] LRPPRC, SLIRP.